# 2,3-bisphosphoglycerate-independent phosphoglycerate mutase (gene GPMI, UniProt A6L050, HMDBP13263); also called BPG-independent PGAM, Phosphoglyceromutase, iPGM

Organism: Phocaeicola vulgatus ATCC 8482
EC: 5.4.2.12
Specific function: Catalyzes the interconversion of 2-phosphoglycerate and 3-phosphoglycerate.
Domains: Metalloenzyme (PF01676), iPGM_N (PF06415)

## Pathways
Biosynthesis of amino acids (map01230); Biosynthesis of secondary metabolites (map01110); Carbon metabolism (map01200); Glycine, serine and threonine metabolism (map00260); glycolysis; Glycolysis / Gluconeogenesis (map00010); Methane metabolism (map00680); Microbial metabolism in diverse environments (map01120)

## Gene Ontology
Biological process: glycolysis; glucose catabolic process
Cellular component: cytoplasm
Molecular function: manganese ion binding; 2,3-bisphosphoglycerate-independent phosphoglycerate mutase activity

## References
PMID 17579514